Anthocyanins
Rattus norvegicus, Comparative Toxicogenomics Database, MeSH D000872

Anthocyanins results in increased expression of mRNA:
- Cyp2c11, Cyp2e1, Cyp3a2, Cyp3a23-3a1, Pik3r1, Pla2g2a, Plcd4, Por (PMID 18803703)

Interactions in context:
- Anthocyanins inhibits the reaction [Paraquat results in increased expression of ACTA2 mRNA] (PMID 30403199)
- Anthocyanins inhibits the reaction [Paraquat results in increased expression of ACTA2 protein] (PMID 30403199)
- Anthocyanins inhibits the reaction [Carbon Tetrachloride results in increased expression of B2M protein] (PMID 30825423)
- Anthocyanins inhibits the reaction [Streptozocin results in decreased expression of BAD protein modified form] (PMID 28856781)
- Anthocyanins inhibits the reaction [Streptozocin results in increased expression of BAD protein] (PMID 28856781)
- Anthocyanins inhibits the reaction [Streptozocin results in increased expression of BAK1 protein] (PMID 28856781)
- Anthocyanins inhibits the reaction [Paraquat results in increased expression of BAX mRNA] (PMID 30403199)
- Anthocyanins inhibits the reaction [Paraquat results in increased expression of BAX protein] (PMID 30403199)
- Anthocyanins inhibits the reaction [Paraquat results in decreased expression of BCL2 mRNA] (PMID 30403199)
- Anthocyanins inhibits the reaction [Paraquat results in decreased expression of BCL2 protein] (PMID 30403199)
- Anthocyanins inhibits the reaction [Streptozocin results in decreased expression of BCL2 protein] (PMID 28856781)
- Anthocyanins inhibits the reaction [Streptozocin results in decreased expression of BCL2L1 protein] (PMID 28856781)
- Anthocyanins inhibits the reaction [Streptozocin results in increased cleavage of CASP3 protein] (PMID 28856781)
- Anthocyanins inhibits the reaction [Streptozocin results in increased expression of CASP8 protein] (PMID 28856781)
- Anthocyanins inhibits the reaction [Streptozocin results in increased expression of CASP9 protein] (PMID 28856781)
- Anthocyanins inhibits the reaction [Carbon Tetrachloride results in decreased activity of CAT protein] (PMID 30825423)
- Anthocyanins inhibits the reaction [Paraquat results in decreased expression of CDH1 protein] (PMID 30403199)
- Anthocyanins inhibits the reaction [Cyclophosphamide results in decreased expression of CLDN4 protein] (PMID 25451569)
- Anthocyanins inhibits the reaction [Paraquat results in increased expression of COL1A1 mRNA] (PMID 30403199)
- Anthocyanins inhibits the reaction [Cyclophosphamide results in increased activity of CTSD protein] (PMID 25451569)
- Anthocyanins inhibits the reaction [Streptozocin results in increased expression of FADD protein] (PMID 28856781)
- Anthocyanins inhibits the reaction [Streptozocin results in increased expression of FAS protein] (PMID 28856781)
- Anthocyanins inhibits the reaction [Streptozocin results in increased expression of FASLG protein] (PMID 28856781)
- Anthocyanins inhibits the reaction [Carbon Tetrachloride results in decreased activity of GSR protein] (PMID 30825423)
- Anthocyanins inhibits the reaction [Cyclophosphamide results in increased activity of GUSB protein] (PMID 25451569)
- Anthocyanins inhibits the reaction [Carbon Tetrachloride results in increased expression of HAVCR1 protein] (PMID 30825423)
- Anthocyanins inhibits the reaction [Cyclophosphamide results in decreased expression of IL10 protein] (PMID 25451569)
- Anthocyanins inhibits the reaction [Cyclophosphamide results in increased expression of IL1B protein] (PMID 25451569)
- Anthocyanins inhibits the reaction [Carbon Tetrachloride results in increased expression of LCN2 protein] (PMID 30825423)
- Anthocyanins inhibits the reaction [Carbon Tetrachloride results in increased activity of MPO protein] (PMID 30825423)
- Anthocyanins inhibits the reaction [Cyclophosphamide results in increased activity of MPO protein] (PMID 25451569)
- Anthocyanins inhibits the reaction [Streptozocin results in increased cleavage of PARP1 protein] (PMID 28856781)
- Anthocyanins inhibits the reaction [Cyclophosphamide results in increased activity of RELA protein] (PMID 25451569)
- Anthocyanins inhibits the reaction [Paraquat results in increased phosphorylation of SMAD2 protein] (PMID 30403199)
- Anthocyanins inhibits the reaction [Paraquat results in increased expression of TGFB1 protein] (PMID 30403199)
- Anthocyanins inhibits the reaction [Paraquat results in increased expression of TGFBR1 protein] (PMID 30403199)
- Anthocyanins inhibits the reaction [Cyclophosphamide results in decreased expression of TJP1 protein] (PMID 25451569)
- Anthocyanins inhibits the reaction [Carbon Tetrachloride results in increased expression of TNF protein] (PMID 30825423)
- Anthocyanins inhibits the reaction [Cyclophosphamide results in increased expression of TNF protein] (PMID 25451569)
- Anthocyanins inhibits the reaction [Paraquat results in increased expression of VIM mRNA] (PMID 30403199)
- Anthocyanins inhibits the reaction [Paraquat results in increased expression of VIM protein] (PMID 30403199)
- Anthocyanins inhibits the reaction [Carbon Tetrachloride results in increased activity of XDH protein] (PMID 30825423)

Effects on cell and tissue processes:
- Anthocyanins inhibits the reaction [Streptozocin results in decreased activation of protein kinase B activity], in Myocytes, Cardiac (PMID 28856781)
- Anthocyanins inhibits the reaction [Carbon Tetrachloride affects creatinine metabolic process], in Serum (PMID 30825423)
- Anthocyanins inhibits the reaction [Paraquat results in increased glutathione metabolic process], in Alveolar Epithelial Cells, Cell Line (PMID 30403199)
- Anthocyanins inhibits the reaction [[Paraquat results in increased glutathione metabolic process] which results in decreased abundance of Glutathione], in Alveolar Epithelial Cells, Cell Line (PMID 30403199)
- Anthocyanins inhibits the reaction [Carbon Tetrachloride results in decreased glutathione peroxidase activity], in Kidney (PMID 30825423)
- Anthocyanins inhibits the reaction [Carbon Tetrachloride results in decreased glutathione transferase activity], in Kidney (PMID 30825423)
- Anthocyanins inhibits the reaction [Carbon Tetrachloride results in increased hydrogen peroxide biosynthetic process], in Kidney (PMID 30825423)
- Anthocyanins inhibits the reaction [Carbon Tetrachloride results in increased lipid catabolic process], in Kidney (PMID 30825423)
- Anthocyanins inhibits the reaction [Carbon Tetrachloride results in increased lipid oxidation], in Kidney (PMID 30825423)
- Anthocyanins inhibits the reaction [Cyclophosphamide results in increased lipid oxidation], in Lung (PMID 25451569)
- Anthocyanins inhibits the reaction [Paraquat results in increased negative regulation of superoxide dismutase activity], in Alveolar Epithelial Cells, Cell Line (PMID 30403199)
- Anthocyanins inhibits the reaction [Carbon Tetrachloride results in decreased peroxidase activity], in Kidney (PMID 30825423)
- Anthocyanins inhibits the reaction [Paraquat results in increased positive regulation of apoptotic process], in Alveolar Epithelial Cells, Cell Line (PMID 30403199)
- Anthocyanins inhibits the reaction [Streptozocin results in increased positive regulation of cardiac muscle cell apoptotic process], in Myocytes, Cardiac (PMID 28856781)
- Anthocyanins inhibits the reaction [Paraquat results in increased positive regulation of collagen biosynthetic process], in Alveolar Epithelial Cells, Cell Line (PMID 30403199)
- Anthocyanins inhibits the reaction [Paraquat results in increased positive regulation of epithelial to mesenchymal transition], in Alveolar Epithelial Cells, Cell Line (PMID 30403199)
- Anthocyanins inhibits the reaction [Cyclophosphamide results in increased positive regulation of neutrophil extravasation], in Lung (PMID 25451569)
- Anthocyanins inhibits the reaction [Paraquat results in increased positive regulation of reactive oxygen species biosynthetic process], in Alveolar Epithelial Cells, Cell Line (PMID 30403199)
- Anthocyanins inhibits the reaction [Cyclophosphamide results in increased positive regulation of superoxide dismutase activity], in Lung (PMID 25451569)
- Anthocyanins inhibits the reaction [Carbon Tetrachloride results in decreased superoxide dismutase activity], in Kidney (PMID 30825423)
- Anthocyanins inhibits the reaction [Carbon Tetrachloride results in increased urate biosynthetic process], in Serum (PMID 30825423)
- Anthocyanins inhibits the reaction [Carbon Tetrachloride affects urate metabolic process], in Serum (PMID 30825423)
